MNXR193543: reaction in the MetaNetX namespace

Reaction: UDP-N-acetyl-alpha-D-galactosamine + alpha-D-Man-(1->3)-alpha-L-Fuc-(1->3)-alpha-D-GalNAc-PP-Und = UDP + alpha-D-GalNAc-(1->6)-alpha-D-Man-(1->3)-alpha-L-Fuc-(1->3)-alpha-D-GalNAc-PP-Und + H(+)
Mass and charge balanced.
EC numbers: 2.4.1

The same reaction in each source database:
- MetaCyc RXN-21934: UDP-N-acetyl-alpha-D-galactosamine + alpha-D-Man-(1->3)-alpha-L-Fuc-(1->3)-alpha-D-GalNAc-PP-Und => UDP + alpha-D-GalNAc-(1->6)-alpha-D-Man-(1->3)-alpha-L-Fuc-(1->3)-alpha-D-GalNAc-PP-Und + H+
